Regulation and detection of the IRE1/XBP1 pathway
Drosophila as a model for unfolded protein response research. Hyung Don Ryoo. BMB Rep. 2015 Aug 31;48(8):445-453. PMC4576952, F1

Regulation and detection of the IRE1/XBP1 pathway. (A) A schematic diagram of the IRE1/XBP1 pathway in Drosophila. IRE1 is an ER stress sensor that directly binds to misfolded peptides in the ER lumen. Upon detecting ER stress, IRE1 activates its RNase domain on the cytoplasmic side. IRE1 works together with a tRNA ligase to catalyze the splicing of XBP1 mRNA. The product of this spliced isoform acts as a transcription factor that induces ER quality control genes. In addition, IRE1 promotes the decay of many mRNAs associated with the ER. (B) The XBP1-GFP reporter used to detect IRE1 activity in vivo. As XBP1 mRNA splicing by IRE1 shifts the reading frame, an XBP1-GFP fusion transgene was designed to have GFP expressed in frame only when IRE1-mediated splicing occurs.

Text mining of the figure suggests these Drosophila melanogaster genes: Ire1, Xbp1, out, mt:tRNA:Ala-TGC
